(R)-pantothenate biosynthesis in Rhizorhabdus wittichii (strain DSM 6014 / CCUG 31198 / JCM 15750 / NBRC 105917 / EY 4224 / RW1) (Sphingomonas wittichii)

Class: Cofactor biosynthesis

Sub-pathway: (R)-pantothenate from (R)-pantoate and beta-alanine
Step 1 of 1: Pantothenate synthetase, gene panC (Swit_2788), UniProt A5VA26, EC 6.3.2.1
  (R)-pantoate + beta-alanine + ATP = (R)-pantothenate + AMP + diphosphate + H(+) [RHEA:10912]
  Location: Cytoplasm
  Evidence for the pathway: by sequence model
